Possible Homo sapiens genes, matched automatically to the figure's text: CTNNB1, VDR, APC

Caption: The β-catenin/TCF pathway is activated at an early stage in colorectal cancer by mutations in APC. Subsequently further mutations characterize the progression through to aggressive disease. In late stage disease the β-catenin target genes snail and snail 2 are elevated and suppress VDR expression. Activation of the innate immune response due to infections of the GI tract leads to inflammatory bowel disease. Low circulating levels of vitamin D increase susceptibility to pre-cancerous conditions such as inflammatory bowel disease. Analogs of vitamin D or β-catenin that direct the activation of the non-classical β-catenin-VDR pathway are predicted to act as both chemopreventatives and therapeutics at progressive stages of colorectal cancer by suppressing both the β-catenin-activated and immune response-mediated intersecting pathways.
Paper: Mechanism of action of vitamin D and the vitamin D receptor in colorectal cancer prevention and treatment. Stephen W. Byers, et al. Rev Endocr Metab Disord. ;13(1):31-38. PMC3262916, F2
Pathway figure: Mechanism of action of vitamin D and the vitamin D receptor in colorectal cancer prevention and treatment
